Complex: SET3C histone deacetylase complex
Organism: Schizosaccharomyces pombe 972h-
Complex Portal accession: CPX-26728
Also called: Set3/Hos2 histone deacetylase complex

Histone deacetylase complex important in regulating gene induction and repression. Required to repress early/middle sporulation genes during meiosis.

Gene Ontology: Set3 complex (GO:0034967); histone deacetylase activity, NAD-dependent (GO:0017136)

Components:
zinc(2+) (CHEBI:29105)
NAD(1-) (CHEBI:57540)
hif2 (Set3 complex subunit hif2, UniProt O74845)
sir2 (NAD-dependent histone deacetylase sir2, UniProt O94640)
set3 (Histone reader set3, UniProt Q10362)
SPAC22E12.19 (Uncharacterized protein C22E12.19, UniProt Q10369)

EC: 2.3.1.286
Rhea reactions: RHEA:43636
Evidence: biological system reconstruction evidence based on inference from background scientific knowledge used in manual assertion (ECO:0005547)
References: PMID 22559741, PMID 19040720